EC 2.7.1.23: NAD+ kinase (BRENDA) (part 1 of 6)
Reaction: ATP + NAD+ = ADP + NADP+
Class: Transferases > Transferring phosphorus-containing groups > Phosphotransferases with an alcohol group as acceptor
Synonyms: ATP: NAD(H) 2'-phosphotransferase, ATP:NAD 2'-phosphotransferase, ATP:NAD+ 2'-phosphotransferase, C5orf33 protein, diphosphopyridine nucleotide kinase, diphosphppyridine kinase, DPN kinase, EC 2.7.1.23, kinase (phosphorylating), nicotinamide adenine dinucleotide, kinase, nicotinamide adenine dinucleotide (phosphorylating), MJ0917, NAD kinase, NAD kinase 1, NAD kinase2, NAD(H) kinase, NadF, NADHK, NADK, NADK1, NADK2, NADK3, NADP phosphatase/NAD kinase, native plant calcium- and calmodulin-dependent NAD+-kinase, nicotinamide adenine dinucleotide kinase, Poly(P)/ATP NAD kinase , poly(P)/ATP-NAD kinase, poly(P)/ATPdependent NAD kinase, polyP/ATP-dependent NAD kinase, polyphosphate/ATP-NAD kinase, Pos5, Ppnk, PPNK_THEMA, sll1415, slr0040, styNadK, Utr, Utr1, Utr1p, YEF1, Yef1p, YfjB, YjbN, YtdI
BRENDA pathways: NAD metabolism
KEGG pathways: Nicotinate and nicotinamide metabolism
MetaCyc pathways: NAD phosphorylation and dephosphorylation; NAD phosphorylation and transhydrogenation; NAD(P)/NADPH interconversion; NADP biosynthesis; cytosolic NADPH production (yeast); mitochondrial NADPH production (yeast)

Protein:
- Cyberlindnera jadinii, Columba sp., Strongylocentrotus purpuratus, Gallus gallus, Bacillus licheniformis, Azotobacter vinelandii, Saccharomyces cerevisiae, Bacillus subtilis, Euglena gracilis, Euglena gracilis Z, Pisum sativum, Micrococcus flavus, Bos taurus, Phaseolus vulgaris, Phaseolus acutifolius, Avena sativa, Solanum pimpinellifolium, Achromobacter aceris, Corynebacterium ammoniagenes, Nicotiana tabacum, Oryctolagus cuniculus, Rattus norvegicus, Spinacia oleracea, Triatoma infestans, Escherichia coli, Methanocaldococcus jannaschii, Salmonella enterica, Archaeoglobus fulgidus, Candida albicans, Columba livia, Dictyostelium discoideum, Glycine max, Lactuca sativa, Listeria monocytogenes, Oryza sativa, Schizosaccharomyces pombe, Sorghum sp., Synechococcus elongatus PCC 6301, Thermotoga maritima, Triticum sp., Homo sapiens, Arabidopsis thaliana, Mus musculus, Corynebacterium glutamicum, Corynebacterium glutamicum ATCC 13032, Corynebacterium glutamicum subsp. lactofermentum, Corynebacterium glutamicum subsp. lactofermentum JHI3-156, Synechocystis sp., Escherichia coli MG1655, Escherichia coli JM109 [Butler 1982, Bulygina 1982, Blomquist 1980, Blomquist 1973, Ji 1984, Apps 1975, Zerez 1986, Orringer 1971, Tseng 1979, Garavaglia 2003, Delumeau 1998a, Liao 1996, Kawai 2003, Stephan 2000a, Lerner 2001, Morere-Le Paven 1998, Lee 1997, Stephan 2000b, Gallais 2000, Delumeau 1998b, Muto 1983, McGuiness 1985, Gallais 2001, Mata 2003, Mori 2005b]
- further papers [Karita 2004, Kawai 2005, Grose 2006, Kawai 2008a, Pollak 2007, Poncet-Montange 2007, Takahashi 2009, Gray 2012, Lindner 2010, Shi 2012a, Gao 2012, Shi 2012b, Ohashi 2011, Ohashi 2012, Paoletti 2016, Liu 2020]
- ATCC 1325; Pseudomonas fluorescens [Mailloux 2006]
- ATCC 9104; Azotobacter vinelandii [Chung 1967]
- H37Rv; Mycobacterium tuberculosis, Mycobacterium tuberculosis H37Rv [Mori 2001]
- L. cv. Akabana-tsurunashi-endo; Pisum sativum [Takahashi 2006]
- MG1655; Escherichia coli, Escherichia coli MG1655 [Kawai 2001]
- Merr. Cv. Maple Arrow; Glycine max [Guerrier 1997]
- ecotype Columbia; Arabidopsis thaliana [Waller 2010]
- enzyme also shows NAD+ kinase activity; Saccharomyces cerevisiae [Shi 2005]
- expression in Escherichia coli; Mycobacterium tuberculosis [Raffaelli 2004]
- isoenzyme 1 and 2; Euglena gracilis [Stephan 2000a]
- isoform NADK2; Arabidopsis thaliana [Chai 2005]
- known to be present in other plants; isoforms NADK1, NADK2 plus a calmodulin-dependent isoform isolated from seedling; Arabidopsis thaliana [Turner 2004]
- subsp. lactofermentum; Corynebacterium glutamicum, Corynebacterium glutamicum ATCC 13869 [Shi 2012a]
- C3RSF7, UTR1 (P21373); Strongylocentrotus purpuratus [Li 2018]
- C7GKE4, UTR1 (P21373), YEF1 (P32622), POS5 (Q06892); Saccharomyces cerevisiae [Kawai 2008a]
- EHI_151920 (C4LSN1); Entamoeba histolytica, Entamoeba histolytica HM1: IMSS cl 6 [Jeelani 2013]
- F7EXV6; Rattus norvegicus [Gray 2012]
- H6UH60; Staphylococcus aureus, Staphylococcus aureus ATCC 12600 [Prasad 2017]
- LOC100791488 (I1KAE3), LOC100813625 (I1LPA7), LOC100788107 (I1LVA5), LOC100806276 (K7LNT1), LOC100820030 (K7LY64); Glycine max [Li 2018]
- LOC101263635 (A0A3Q7E928), A0A3Q7JHB9; Solanum lycopersicum [Li 2018]
- M4KX93 (XF-1); Bacillus subtilis [Li 2018]
- MJ0917 (Q58327); Methanocaldococcus jannaschii [Kawai 2008a]
- MJ0917 (Q58327) (cf. EC 3.1.3.108); Methanocaldococcus jannaschii, Methanocaldococcus jannaschii ATCC 43067 [Kawai 2008b]
- nadK (O30297); Archaeoglobus fulgidus [Liu 2005]
- nadK (O58801); Pyrococcus horikoshii, Pyrococcus horikoshii ATCC 700860, Sphingomonas sp. [Sakuraba 2005, Kawai 2008a, Li 2018]
- NADK (O95544); Homo sapiens [Lerner 2001, Williams 1985, McGuiness 1985, Bonnac 2007, Kawai 2008a, Rabani 2020, Hoxhaj 2019]
- NADK (O95544), NADK2 (Q4G0N4); Homo sapiens [Li 2018]
- nadK (P0A7B3); Escherichia coli, Archaeoglobus fulgidus, Escherichia coli K12 [Kawai 2008a, Li 2018]
- nadK (Q6L7J5); Sphingomonas sp. A1 [Kawai 2008a]
- nadK (Q6L7J5) (expression in Escherichia coli); Sphingomonas sp. [Ochiai 2004]
- NADK (Q9X255); Thermotoga maritima [Oganesyan 2005]
- nadK1 (P73955), nadK2 (P74430); Synechocystis sp. [Ishikawa 2019a, Ishikawa 2019b]
- nadK1 (Q8Y8D7); Listeria monocytogenes, Listeria monocytogenes serotype 1/2a, Listeria monocytogenes serotype 1/2a ATCC BAA-679 [Gelin 2012, Paoletti 2016]
- NADK3 (Q500Y9), NADK1 (Q56YN3), NADK2 (Q9C5W3); Arabidopsis thaliana [Kawai 2008a, Li 2018]
- Os01g0957000 (Q5JK52); Oryza sativa Japonica Group [Wang 2020]
- ppnK (P9WHV7); Mycobacterium tuberculosis, Mycobacterium tuberculosis H37Rv [Mori 2005a, Garavaglia 2004, Kawai 2008a]
- ppnK (P9WHV7) (recombinant enzyme); Mycobacterium tuberculosis, Mycobacterium tuberculosis H37Rv [Mori 2004]
- ppnKA (O31612), nadK2 (O34934); Bacillus subtilis [Kawai 2008a]
- Q8VUL9; Micrococcus luteus [Kawai 2008a]
- UTR1 (P21373); Saccharomyces cerevisiae [Bonnac 2007]
- UTR1 (P21373), YEF1 (P32622); Saccharomyces cerevisiae [Bieganowski 2006]

Reaction and mechanism:
- ATP + NAD+ = ADP + NADP+ (AMP portion of ATP uses the same binding site as the nicotinamide ribose portion of NAD/NADP, proposal for phosphate transfer mechanism); Archaeoglobus fulgidus [Liu 2005]
- ATP + NAD+ = ADP + NADP+ (NAD+-binding mode and intersubunit contact); Mycobacterium tuberculosis [Mori 2005a]
- ATP + NAD+ = ADP + NADP+ (isoenzyme 1: ping-pong mechanism. Isoenzyme 2: sequential mechanism); Euglena gracilis [Stephan 2000a]
- ATP + NAD+ = ADP + NADP+ (sequential addition of substrates); Solanum pimpinellifolium [Delumeau 1998b]
- ATP + NAD+ = ADP + NADP+ (sequential mechanism); Saccharomyces cerevisiae [Tseng 1979]

Natural substrates and products:
- ADP + NADP+ -> ATP + NAD+; Staphylococcus aureus, Staphylococcus aureus ATCC 12600 [Prasad 2017]
- ATP + NAD+ -> ADP + NADP+; Thermotoga maritima, Staphylococcus aureus, Staphylococcus aureus ATCC 12600, Homo sapiens, Synechocystis sp., Arabidopsis thaliana, Pyrococcus horikoshii, Escherichia coli, Archaeoglobus fulgidus, Strongylocentrotus purpuratus, Sphingomonas sp., Bacillus subtilis, Escherichia coli K12, Pyrococcus horikoshii ATCC 700860 [Oganesyan 2005, Prasad 2017, Paoletti 2016, Ishikawa 2019a, Li 2018, Ishikawa 2019b]
- ATP + NAD+ -> ADP + NADP+ (NAD kinase is responsible for the light-induced conversion of NAD to NADP in the chloroplast); Pisum sativum [Muto 1983]
- ATP + NAD+ -> ADP + NADP+ (NAD+ kinase is the sole cytosolic enzyme that catalyzes the synthesis of NADP+ from NAD+); Homo sapiens [Hoxhaj 2019]
- ATP + NAD+ -> ADP + NADP+ (Utr1 is responsible for essentially all of the NAD/NADH kinase activity resident in the cytoplasm); Saccharomyces cerevisiae [Bieganowski 2006]
- ATP + NAD+ -> ADP + NADP+ (Yef1 contributes very slightly to total NAD and NADH kinase activities in vivo); Saccharomyces cerevisiae [Bieganowski 2006]
- ATP + NAD+ -> ADP + NADP+ (key enzyme for NADP+ metabolism and quinolinic acid metabolism); Bacillus subtilis [Garavaglia 2003]
- ATP + NAD+ -> ADP + NADP+ (synthesis of NADP+); Homo sapiens [Lerner 2001]
- ATP + NAD+ -> ADP + NADP+ (the Ca2+-calmodulin-dependent NAD+ kinase isoforms, amongst which is the isoform bound to mitochondrial membranes play an important role at the end of sensu stricto germination and during the following growth of Avena sativa); Avena sativa [Gallais 2000]
- ATP + NAD+ -> ADP + NADP+ (the enzyme is required for the de novo synthesis of NADP+ from NAD+); Homo sapiens [Rabani 2020]
- ATP + NAD+ -> ADP + NADP+ (the enzyme regulates the intracellular balance of NAD(H) and NADP(H)); Methanocaldococcus jannaschii, Methanocaldococcus jannaschii ATCC 43067 [Kawai 2008b]
- ATP + NAD+ -> ADP + NADP+ (the membranal Ca2+-calmodulin-dependent enzyme might be important for early growth metabolism. Except for drought-stressed Phaseolus vulgaris at the stage of radicle protrusion in which NAD+ kinase activities are not perturbed, in both Phaseolus vulgaris and Phaseolus acutifolius NAD+ kinase activities temporarily decrease in response to drought stress, these being restored after subsequent rehydration); Phaseolus vulgaris, Phaseolus acutifolius [Stephan 2000b]
- ATP + NAD+ -> ADP + NADP+ (treatment with AlCl3 of cell grown heterotrophically grown in darkness at pH 3.5 in the presence of lactate as sole carbon source, slows down the culture growth and suppresses the peak of NAD+ kinase activity, which characterizes the beginning of the exponential phase of growth of the control cultures, possible explanations); Euglena gracilis, Euglena gracilis Z [Delumeau 1998a]
- ATP + NAD+; comment, then products: the 410000 Da isoenzyme could be a housekeeping enzyme, the 63000 Da isoenzyme could be mainly involved in the adaption and response of to environmental signals or stress through changes of redox potential and/or calcium signalling pathways ADP + NADP+; Avena sativa [Gallais 2001]

Substrates and products:
- NADP is not phosphorylated, tetrapolyphosphate or diphosphate are not used as phosphoryl donors; Arabidopsis thaliana [Turner 2004]
- absence of any NADH-phosphorylating (NADH kinase) activity of NAD kinase; Salmonella enterica [Kawai 2008a]
- does not accept poly(P) as phosphoryl donor; Arabidopsis thaliana, Saccharomyces cerevisiae [Kawai 2008a]
- no activity with NAAD, ADP-ribose, adenosine, 5'-AMP, ADP, sphingosine, diacylglycerol, fructose 6-phosphate, trimetaphosphate, tripolyphosphate, phosphoenolpyruvate, and phosphocreatine; Homo sapiens [Ohashi 2012]
- no activity with poly(P); Saccharomyces cerevisiae [Kawai 2008a]
- the NAD kinase from Listeria monocytogenes can promote amide formation between 5'-amino-5'-deoxyadenosine and carboxylic acid groups; Listeria monocytogenes [Gelin 2012]
- the enzyme also catalyzes an exchange reaction between ADP and ATP; Azotobacter vinelandii [Orringer 1971]
- the enzyme also shows phosphatase activity; Methanocaldococcus jannaschii [Kawai 2005]
- the enzyme does not use AMP, CMP or inorganic polyphosphates (diphosphate, tripolyphosphate, trimetaphosphate, hexametaphosphate, metaphosphate, and polyphosphate) as the phosphoryl donor. Glucose 6-phosphate and phosphoenolpyruvate are also inert as phosphoryl donors; Entamoeba histolytica, Entamoeba histolytica HM1: IMSS cl 6 [Jeelani 2013]
- ADP + NAD+ -> AMP + NADP+; Corynebacterium glutamicum, Corynebacterium glutamicum ATCC 13032 [Lindner 2010]
- ADP + NADH -> AMP + NADPH (13% activity compared to ATP); Entamoeba histolytica [Jeelani 2013]
- ATP + 3-acetyl pyridineadenine dinucleotide -> ?; Columba sp. [McGuiness 1985]
- ATP + NAD+ -> ADP + NADP+; Cyberlindnera jadinii, Azotobacter vinelandii, Columba sp., Strongylocentrotus purpuratus, Gallus gallus, Bacillus licheniformis, Saccharomyces cerevisiae, Bacillus subtilis, Mycobacterium tuberculosis, Mycobacterium tuberculosis H37Rv, Euglena gracilis, Euglena gracilis Z, Escherichia coli, Escherichia coli MG1655, Pisum sativum, Micrococcus flavus, Bos taurus, Homo sapiens, Glycine max, Phaseolus vulgaris, Phaseolus acutifolius, Avena sativa, Solanum pimpinellifolium, Arabidopsis thaliana, Sphingomonas sp., Methanocaldococcus jannaschii, Salmonella enterica, Pyrococcus horikoshii, Sphingomonas sp. A1, Micrococcus luteus, Mus musculus, Rattus norvegicus, Synechocystis sp., Listeria monocytogenes, Methanocaldococcus jannaschii ATCC 43067, Escherichia coli JM109 [Butler 1982, Chung 1967, Bulygina 1982, Blomquist 1980, Blomquist 1973, Ji 1984, Apps 1975, Zerez 1986, Orringer 1971, Tseng 1979, Garavaglia 2003, Mori 2001, Delumeau 1998a, Kawai 2001, Liao 1996, Kawai 2003, Lerner 2001, Guerrier 1997, Morere-Le Paven 1998, Lee 1997, Stephan 2000b, Gallais 2000, Delumeau 1998b, Williams 1985, McGuiness 1985]
- ATP + NAD+ -> ADP + NADP+; further papers [Turner 2004, Raffaelli 2004, Ochiai 2004, Kawai 2005, Takahashi 2006, Kawai 2008a, Takahashi 2009, Waller 2010, Gray 2012, Gao 2012, Shi 2012b, Ohashi 2011, Gelin 2012, Kawai 2008b, Rabani 2020, Liu 2020, Hoxhaj 2019]
- ATP + NAD+ -> ADP + NADP+ (100% activity); Arabidopsis thaliana, Homo sapiens [Kawai 2008a, Ohashi 2012]
- ATP + NAD+ -> ADP + NADP+ (50% activity compared to NADH); Entamoeba histolytica, Entamoeba histolytica HM1: IMSS cl 6 [Jeelani 2013]
- ATP + NAD+ -> ADP + NADP+ (75% of the activity with polyP27); Pyrococcus horikoshii [Sakuraba 2005]
- ATP + NAD+ -> ADP + NADP+ (ATP is the preferred phosphoryl donor and NAD+ is the preferred acceptor); Corynebacterium glutamicum, Corynebacterium glutamicum subsp. lactofermentum, Corynebacterium glutamicum ATCC 13869, Corynebacterium glutamicum subsp. lactofermentum JHI3-156 [Shi 2012a]
- ATP + NAD+ -> ADP + NADP+ (Asp-45 is a key residue for the catalytic activity of NADK1); Listeria monocytogenes [Poncet-Montange 2007]
- ATP + NAD+ -> ADP + NADP+ (UTP also may be used as phosphoryl donor); Arabidopsis thaliana [Turner 2004]
- ATP + NAD+ -> ADP + NADP+ (isoenzyme 1: most effective phosphate donor. Isoenzyme 2: 35% of the activity with GTP); Euglena gracilis, Euglena gracilis Z [Stephan 2000a]
- ATP + NAD+ -> ADP + NADP+ (most effective phosphate donor); Pisum sativum [Muto 1983]
- ATP + NAD+ -> ADP + NADP+ (preferentially accepts NAD+ as substrate. At 100 micromol, NAD+ is 10fold faster phosphorylated than NADH); Homo sapiens [Pollak 2007]
- ATP + NAD+ -> ADP + NADP+ (specific activity is 43fold higher than with NADH and ATP); Saccharomyces cerevisiae [Bieganowski 2006]
- ATP + NAD+ -> ADP + NADP+ (specific activity is about 3fold higher than with NADH); Saccharomyces cerevisiae [Bieganowski 2006]
- ATP + NAD+ -> ADP + NADP+ (the catalytic efficiency with ATP as phosphate donor for phosphorylation of NAD is higher than with polyphosphate. The enzyme prefers ATP over ADP and polyphosphate(20)); Corynebacterium glutamicum, Corynebacterium glutamicum ATCC 13032 [Lindner 2010]
- ATP + NAD+ -> ADP + NADP+ (the enzyme exhibits very high affinity for NAD+ compared to adenosine triphosphate); Staphylococcus aureus, Staphylococcus aureus ATCC 12600 [Prasad 2017]
- ATP + NAD+ the 410000 Da isoenzyme could be a housekeeping enzyme, the 63000 Da isoenzyme could be mainly involved in the adaption and response of to environmental signals or stress through changes of redox potential and/or calcium signalling pathways; products: ADP + NADP+; Avena sativa [Gallais 2001]
- ATP + NADH -> ADP + NADPH; Pyrococcus horikoshii, Homo sapiens, Arabidopsis thaliana, Methanocaldococcus jannaschii, Micrococcus luteus [Sakuraba 2005, Kawai 2008a, Li 2018]
- ATP + NADH -> ADP + NADPH (10% activity compared to NAD+); Homo sapiens [Ohashi 2012]
- ATP + NADH -> ADP + NADPH (100% activity); Entamoeba histolytica, Entamoeba histolytica HM1: IMSS cl 6 [Jeelani 2013]
- ATP + NADH -> ADP + NADPH (14% of the activity NAD+); Methanocaldococcus jannaschii [Kawai 2005]
- ATP + NADH -> ADP + NADPH (conversion is slow at a NADH concentration of 5 mM. At lower concentrations (50-150 micromol) and particularly when NAD+ is concomitantly present as substrate, NADH becomes farmore efficiently phosphorylated); Homo sapiens [Pollak 2007]
- ATP + NADH -> ADP + NADPH (higher activity with NADH than with NAD+); Saccharomyces cerevisiae [Kawai 2008a]
- ATP + NADH -> ADP + NADPH (isoform Utr1p displays 15% activity with NADH compared to NAD+); Saccharomyces cerevisiae [Kawai 2008a]
- ATP + NADH -> ADP + NADPH (low activity); Mycobacterium tuberculosis, Mycobacterium tuberculosis H37Rv [Kawai 2008a]
- ATP + NADH -> ADP + NADPH (low activity with NADH); Saccharomyces cerevisiae [Kawai 2008a]
- ATP + NADH -> ADP + NADPH (specific activity is 43fold lower than with NAD+ and ATP); Saccharomyces cerevisiae [Bieganowski 2006]
- ATP + NADH -> ADP + NADPH (specific activity is about 3fold lower than with NAD+ and ATP); Saccharomyces cerevisiae [Bieganowski 2006]
- ATP + NADH -> ADP + NADPH (while isoform Yef1p displays 15% activity with NADH compared to NAD+); Saccharomyces cerevisiae [Kawai 2008a]
- CTP + NAD+ -> CDP + NADP+; Azotobacter vinelandii, Pisum sativum, Arabidopsis thaliana [Chung 1967, Muto 1983, Li 2018]
- CTP + NAD+ -> CDP + NADP+ (102% of the activity with ATP); Methanocaldococcus jannaschii [Kawai 2005]
- CTP + NAD+ -> CDP + NADP+ (11% of the activity with ATP); Strongylocentrotus purpuratus [Blomquist 1973]
- CTP + NAD+ -> CDP + NADP+ (37% of the activity with ATP); Sphingomonas sp. [Ochiai 2004]
- CTP + NAD+ -> CDP + NADP+ (56% activity compared to ATP); Homo sapiens [Ohashi 2012]
- CTP + NAD+ -> CDP + NADP+ (60% of activity with ATP); Escherichia coli, Escherichia coli MG1655 [Kawai 2001]
- CTP + NAD+ -> CDP + NADP+ (76% of the activity with polyP27); Pyrococcus horikoshii [Sakuraba 2005]
- CTP + NAD+ -> CDP + NADP+ (isoenzyme 1: 55% of the activity with ATP. Isoenzyme 2: 77% of the activity with ATP); Euglena gracilis, Euglena gracilis Z [Stephan 2000a]
- CTP + NAD+ -> CDP + NADP+ (specific activity is 16.5fold lower than with NAD+ and ATP); Saccharomyces cerevisiae [Bieganowski 2006]
- CTP + NAD+ -> CDP + NADP+ (specific activity is 7fold lower than with NAD+ and ATP); Saccharomyces cerevisiae [Bieganowski 2006]
- CTP + NADH -> CDP + NADPH (74% activity compared to ATP); Entamoeba histolytica, Entamoeba histolytica HM1: IMSS cl 6 [Jeelani 2013]
- CTP + NADH -> CDP + NADPH (specific activity is 13.2fold lower than with NADH and ATP); Saccharomyces cerevisiae [Bieganowski 2006]
- CTP + NADH -> CDP + NADPH (specific activity is 2.4fold lower than with NADH and ATP); Saccharomyces cerevisiae [Bieganowski 2006]
- dATP + NAD+ -> dADP + NADP+ (42% of the activity with ATP); Escherichia coli, Escherichia coli MG1655 [Kawai 2001]
- dATP + NAD+ -> dADP + NADP+ (58% of the activity with ATP); Sphingomonas sp. [Ochiai 2004]
- dATP + NAD+ -> dADP + NADP+ (73% of the activity with ATP); Methanocaldococcus jannaschii [Kawai 2005]
- dATP + NAD+ -> dADP + NADP+ (77% of the activity with ATP); Bacillus subtilis [Garavaglia 2003]
- dATP + NAD+ -> dADP + NADP+ (99% activity compared to ATP); Homo sapiens [Ohashi 2012]
- dATP + NAD+ -> dADP + NADP+ (specific activity is 2.6fold lower than with ATP and NAD+); Saccharomyces cerevisiae [Bieganowski 2006]
- dATP + NAD+ -> dADP + NADP+ (specific activity is similar to reaction with ATP and NAD+); Saccharomyces cerevisiae [Bieganowski 2006]
- dATP + NADH -> dADP + NADPH (103% activity compared to ATP); Entamoeba histolytica [Jeelani 2013]
- dCTP + NAD+ -> dCDP + NADP+ (30% of the activity with ATP); Bacillus subtilis [Garavaglia 2003]
- dCTP + NAD+ -> dCDP + NADP+ (specific activity is 11fold lower than with ATP and NAD+); Saccharomyces cerevisiae [Bieganowski 2006]
- dCTP + NAD+ -> dCDP + NADP+ (specific activity is 3.3fold lower than with ATP and NAD+); Saccharomyces cerevisiae [Bieganowski 2006]
- dGTP + NAD+ -> dGDP + NADP+ (77% of the activity with ATP); Bacillus subtilis [Garavaglia 2003]
- dGTP + NAD+ -> dGDP + NADP+ (specific activity is 11fold lower than with ATP and NAD+); Saccharomyces cerevisiae [Bieganowski 2006]
- dGTP + NAD+ -> dGDP + NADP+ (specific activity is 13.2fold lower than with ATP and NAD+); Saccharomyces cerevisiae [Bieganowski 2006]
- di-adenosine diphosphate -> ?; Listeria monocytogenes [Poncet-Montange 2007]
- diphosphate + NAD+ -> phosphate + NADP+ (10% of the activity with ATP); Bacillus subtilis [Garavaglia 2003]
- dITP + NAD+ -> dIDP + NADP+ (141% activity compared to ATP); Homo sapiens [Ohashi 2012]
- dTTP + NAD+ -> dTDP + NADP+ (35% of the activity with ATP); Bacillus subtilis [Garavaglia 2003]
- fructose-1,6-bisphosphate + ? -> ?; Methanocaldococcus jannaschii [Kawai 2008a]
- GTP + NAD+ -> GDP + NADP+; Azotobacter vinelandii, Euglena gracilis, Euglena gracilis Z, Pisum sativum, Arabidopsis thaliana [Chung 1967, Stephan 2000a, Muto 1983, Li 2018]
- GTP + NAD+ -> GDP + NADP+ (100% of the activity with ATP); Sphingomonas sp. [Ochiai 2004]
- GTP + NAD+ -> GDP + NADP+ (111% of the activity with polyP27); Pyrococcus horikoshii [Sakuraba 2005]
- GTP + NAD+ -> GDP + NADP+ (14% of the activity with ATP); Strongylocentrotus purpuratus [Blomquist 1973]
- GTP + NAD+ -> GDP + NADP+ (162% activity compared to ATP); Homo sapiens [Ohashi 2012]
- GTP + NAD+ -> GDP + NADP+ (56% of activity with ATP); Escherichia coli, Escherichia coli MG1655 [Kawai 2001]
- GTP + NAD+ -> GDP + NADP+ (66% of the activity with ATP); Methanocaldococcus jannaschii [Kawai 2005]
- GTP + NAD+ -> GDP + NADP+ (69% of the activity with ATP); Bacillus subtilis [Garavaglia 2003]
- GTP + NAD+ -> GDP + NADP+ (7% of the activity with ATP); Homo sapiens [Lerner 2001]

References:
[Butler 1982] Butler, J.R.; McGuinness, E.T. Candida utilis NAD+ kinase: purification, properties and affinity gel studies (1982), Int. J. Biochem., 14, 839-844.
[Chung 1967] Chung, A.E. Nicotinamide adenine dinucleotide kinase from Azotobacter vinelandii. I. Purification and properties of the enzyme (1967), J. Biol. Chem., 242, 1182-1186.
[Bulygina 1982] Bulygina, E.R.; Telepneva, V.I. Properties of pigeon heart nicotinamide adenine dinucleotide kinase (1982), Biochem. Int., 4, 135-141.
[Blomquist 1980] Blomquist, C.H. NAD+ kinase from sea urchin eggs (1980), Methods Enzymol., 66, 101-104.
[Blomquist 1973] Blomquist, C.H. Partial purification and characterization of nicotinamide adenine dinucleotide kinase from sea urchin eggs (1973), J. Biol. Chem., 248, 7044-7048.
[Ji 1984] Ji, X.; Li, H.; Yuan, Z.; Liu, S. Immobilization of NAD kinase (1984), Ann. N. Y. Acad. Sci., 434, 264-266.
[Apps 1975] Apps, D.K. Pigeon-liver NAD kinase. The structural and kinetic basis of regulation of NADPH (1975), Eur. J. Biochem., 55, 475-483.
[Zerez 1986] Zerez, C.R.; Moul, D.E.; Andreoli, A.J. NAD kinase from Bacillus licheniformis: inhibition by NADP and other properties (1986), Arch. Microbiol., 144, 313-316.
[Orringer 1971] Orringer, B.P.; Chung, A.E. Nicotinamide adenine dinucleotide kinase from Azotobacter vinelandii cells. A possible mechanism for the enzyme reaction (1971), Biochim. Biophys. Acta, 250, 86-91.
[Tseng 1979] Tseng, Y.M.; Harris, B.G.; Jacobson, M.K. Isolation and characterization of yeast nicotinamide adenine dinucleotide kinase (1979), Biochim. Biophys. Acta, 568, 205-214.
[Garavaglia 2003] Garavaglia, S.; Galizzi, A.; Rizzi, M. Allosteric regulation of Bacillus subtilis NAD kinase by quinolinic acid (2003), J. Bacteriol., 185, 4844-4850.
[Mori 2001] Mori, S.; Kawai, S.; Mikami, B.; Murata, K. Crystallization and preliminary X-ray analysis of NAD kinase from Mycobacterium tuberculosis H37Rv (2001), Acta Crystallogr. Sect. D, 57, 1319-1320.
[Delumeau 1998a] Delumeau, O.; Pou, M.A.; Montrichard, F.; Laval-Martin, D.L. Effect of aluminum on the NAD+ kinase activity of Euglena gracilis grown heterotrophically (1998), Biol. Plant., 41, 415-425.
[Kawai 2001] Kawai, S.; Mori, S.; Mukai, T.; Hashimoto, W.; Murata, K. Molecular characterization of Escherichia coli NAD kinase (2001), Eur. J. Biochem., 268, 4359-4365.
[Liao 1996] Liao, B.; Gawienowski, M.C.; Zielinski, R.E. Differential stimulation of NAD kinase and binding of peptide substrates by wild-type and mutant plant calmodulin isoforms (1996), Arch. Biochem. Biophys., 327, 53-60.
[Kawai 2003] Kawai, S.; Mori, S.; Murata, K. Primary structure of inorganic polyphosphate/ATP-NAD kinase from Micrococcus flavus, and occurrence of substrate inorganic polyphosphate for the enzyme (2003), Biosci. Biotechnol. Biochem., 67, 1751-1760.
[Stephan 2000a] Stephan, C.; Renard, M.; Montrichard, F. Evidence for the existence of two soluble NAD(+) kinase isoenzymes in Euglena gracilis Z (2000), Int. J. Biochem. Cell Biol., 32, 855-863.
[Lerner 2001] Lerner, F.; Niere, M.; Ludwig, A.; Ziegler, M. Structural and functional characterization of human NAD kinase (2001), Biochem. Biophys. Res. Commun., 288, 69-74.
[Guerrier 1997] Guerrier, G.; Delumeau, O.; Renard, M.; Laval-Martin, D. Proline metabolism and NAD kinase activity in soybean calli during short- and long-term exposures to light and NaCl (1997), Biol. Plant., 40, 1-9.
[Morere-Le Paven 1998] Morere-Le Paven, M.C.; Montrichard, F.; Lucet, I.; Jalouzot, R.; Laval-Martin, D.L. NAD+ kinase activities in Euglena gracilis and Phaseolus vulgaris (1998), Biol. Plant., 40, 565-574.
[Lee 1997] Lee, S.H.; Seo, H.Y.; Kim, J.C.; Heo, W.D.; Chung, W.S.; Lee, K.J.; Kim, M.C.; Cheong, Y.H.; Choi, J.Y.; Lim, C.O.; Cho, M.J. Differential activation of NAD kinase by plant calmodulin isoforms. The critical role of domain I (1997), J. Biol. Chem., 272, 9252-9259.
[Stephan 2000b] Stephan, C.; Laval-Martin, D.L. Changes in NAD+ kinase activity during germination of Phaseolus vulgaris and P. acutifolius, and effects of drought stress (2000), J. Plant Physiol., 157, 65-73.
[Gallais 2000] Gallais, S.; De Crescenzo, M.A.P.; Laval-Martin, D.L. Changes in soluble and membrane-bound isoforms of calcium-calmodulin-dependent and -independent NAD+ kinase, during the culture of after-ripened and dormant seeds of Avena sativa (2000), Aust. J. Plant Physiol., 27, 649-658.
[Delumeau 1998b] Delumeau, O.; Montrichard, F.; Laval-Martin, D.L. NAD+ kinase activity, calmodulin levels during the growth of isolated cells from Lycopersicon pimpinellifolium and kinetic constants of the calmodulin-dependent NAD+ kinase (1998), Plant Sci., 138, 43-52.
[Muto 1983] Muto, S. Kinetic nature of calmodulin-dependent NAD kinase from pea seedlings (1983), Z. Pflanzenphysiol., 109, 385-393.
[Williams 1985] Williams, M.B.; Jones, H.P. Calmodulin-dependent NAD kinase of human neutrophils (1985), Arch. Biochem. Biophys., 237, 80-87.
[McGuiness 1985] McGuiness, E.T.; Butler, J.R. NAD+ kinase-a review (1985), Int. J. Biochem., 17, 1-11.
[Gallais 2001] Gallais, S.; de Crescenzo, M.A.; Laval-Martin, D.L. Characterization of soluble calcium calmodulin-dependent and -independent NAD+ kinases from Avena sativa seeds (2001), Aust. J. Plant Physiol., 28, 363-371.
[Turner 2004] Turner, W.L.; Waller, J.C.; Vanderbeld, B.; Snedden, W.A. Cloning and characterization of two NAD kinases from Arabidopsis. identification of a calmodulin binding isoform (2004), Plant Physiol., 135, 1243-1255.
[Sakuraba 2005] Sakuraba, H.; Kawakami, R.; Ohshima, T. First archaeal inorganic polyphosphate/ATP-dependent NAD kinase, from hyperthermophilic archaeon Pyrococcus horikoshii: cloning, expression, and characterization (2005), Appl. Environ. Microbiol., 71, 4352-4358.
[Mori 2005a] Mori, S.; Yamasaki, M.; Maruyama, Y.; Momma, K.; Kawai, S.; Hashimoto, W.; Mikami, B.; Murata, K. NAD-binding mode and the significance of intersubunit contact revealed by the crystal structure of Mycobacterium tuberculosis NAD kinase-NAD complex (2005), Biochem. Biophys. Res. Commun., 327, 500-508.
[Raffaelli 2004] Raffaelli, N.; Finaurini, L.; Mazzola, F.; Pucci, L.; Sorci, L.; Amici, A.; Magni, G. Characterization of Mycobacterium tuberculosis NAD kinase: functional analysis of the full-length enzyme by site-directed mutagenesis (2004), Biochemistry, 43, 7610-7617.
[Shi 2005] Shi, F.; Kawai, S.; Mori, S.; Kono, E.; Murata, K. Identification of ATP-NADH kinase isozymes and their contribution to supply of NADP(H) in Saccharomyces cerevisiae (2005), FEBS J., 272, 3337-3349.
[Mata 2003] Mata, R.; Gamboa, A.; Macias, M.; Santillan, S.; Ulloa, M.; Gonzalez Mdel, C. Effect of selected phytotoxins from Guanomyces polythrix on the calmodulin-dependent activity of the enzymes cAMP phosphodiesterase and NAD-kinase (2003), J. Agric. Food Chem., 51, 4559-4562.
[Garavaglia 2004] Garavaglia, S.; Raffaelli, N.; Finaurini, L.; Magni, G.; Rizzi, M. A novel fold revealed by Mycobacterium tuberculosis NAD kinase, a key allosteric enzyme in NADP biosynthesis (2004), J. Biol. Chem., 279, 40980-40986.
[Mori 2005b] Mori, S.; Kawai, S.; Shi, F.; Mikami, B.; Murata, K. Molecular conversion of NAD Kinase to NADH kinase through single amino acid residue substitution (2005), J. Biol. Chem., 280, 24104-24112.
[Mori 2004] Mori, S.; Yamasaki, M.; Maruyama, Y.; Momma, K.; Kawai, S.; Hashimoto, W.; Mikami, B.; Murata, K. Crystallographic studies of Mycobacterium tuberculosis polyphosphate/ATP-NAD kinase complexed with NAD (2004), J. Biosci. Bioeng., 98, 391-393.
[Liu 2005] Liu, J.; Lou, Y.; Yokota, H.; Adams, P.D.; Kim, R.; Kim, S.H. Crystal structures of an NAD kinase from Archaeoglobus fulgidus in complex with ATP, NAD, or NADP (2005), J. Mol. Biol., 354, 289-303.
[Karita 2004] Karita, E.; Yamakawa, H.; Mitsuhara, I.; Kuchitsu, K.; Ohashi, Y. Three types of tobacco calmodulins characteristically activate plant NAD kinase at different Ca2+ concentrations and pHs (2004), Plant Cell Physiol., 45, 1371-1379.
[Chai 2005] Chai, M.F.; Chen, Q.J.; An, R.; Chen, Y.M.; Chen, J.; Wang, X.C. NADK2, an Arabidopsis chloroplastic NAD kinase, plays a vital role in both chlorophyll synthesis and chloroplast protection (2005), Plant Mol. Biol., 59, 553-564.
[Ochiai 2004] Ochiai, A.; Mori, S.; Kawai, S.; Murata, K. Overexpression, purification, and characterization of ATP-NAD kinase of Sphingomonas sp. A1 (2004), Protein Expr. Purif., 36, 124-130.
[Bieganowski 2006] Bieganowski, P.; Seidle, H.F.; Wojcik, M.; Brenner, C. Synthetic lethal and biochemical analyses of NAD and NADH kinases in Saccharomyces cerevisiae establish separation of cellular functions (2006), J. Biol. Chem., 281, 22439-22445.
[Oganesyan 2005] Oganesyan, V.; Huang, C.; Adams, P.D.; Jancarik, J.; Yokota, H.A.; Kim, R.; Kim, S.H. Structure of a NAD kinase from Thermotoga maritima at 2.3 A resolution (2005), Acta Crystallogr. Sect. F, 61, 640-646.
[Mailloux 2006] Mailloux, R.J.; Singh, R.; Appanna, V.D. In-gel activity staining of oxidized nicotinamide adenine dinucleotide kinase by blue native polyacrylamide gel electrophoresis (2006), Anal. Biochem., 359, 210-215.
[Bonnac 2007] Bonnac, L.; Chen, L.; Pathak, R.; Gao, G.; Ming, Q.; Bennett, E.; Felczak, K.; Kullberg, M.; Patterson, S.E.; Mazzola, F.; Magni, G.; Pankiewicz, K.W. Probing binding requirements of NAD kinase with modified substrate (NAD) analogues (2007), Bioorg. Med. Chem. Lett., 17, 1512-1515.
[Kawai 2005] Kawai, S.; Fukuda, C.; Mukai, T.; Murata, K. MJ0917 in archaeon Methanococcus jannaschii is a novel NADP phosphatase/NAD kinase (2005), J. Biol. Chem., 280, 39200-39207.
[Takahashi 2006] Takahashi, H.; Watanabe, A.; Tanaka, A.; Hashida, S.N.; Kawai-Yamada, M.; Sonoike, K.; Uchimiya, H. Chloroplast NAD kinase is essential for energy transduction through the xanthophyll cycle in photosynthesis (2006), Plant Cell Physiol., 47, 1678-1682.
[Grose 2006] Grose, J.H.; Joss, L.; Velick, S.F.; Roth, J.R. Evidence that feedback inhibition of NAD kinase controls responses to oxidative stress (2006), Proc. Natl. Acad. Sci. USA, 103, 7601-7606.
[Kawai 2008a] Kawai, S.; Murata, K. Structure and function of NAD kinase and NADP phosphatase: key enzymes that regulate the intracellular balance of NAD(H) and NADP(H) (2008), Biosci. Biotechnol. Biochem., 72, 919-930.
[Pollak 2007] Pollak, N.; Niere, M.; Ziegler, M. NAD kinase levels control the NADPH concentration in human cells (2007), J. Biol. Chem., 282, 33562-33571.
[Poncet-Montange 2007] Poncet-Montange, G.; Assairi, L.; Arold, S.; Pochet, S.; Labesse, G. NAD kinases use substrate-assisted catalysis for specific recognition of NAD (2007), J. Biol. Chem., 282, 33925-33934.
[Takahashi 2009] Takahashi, H.; Takahara, K.; Hashida, S.N.; Hirabayashi, T.; Fujimori, T.; Kawai-Yamada, M.; Yamaya, T.; Yanagisawa, S.; Uchimiya, H. Pleiotropic modulation of carbon and nitrogen metabolism in Arabidopsis plants overexpressing the NAD kinase2 gene (2009), Plant Physiol., 151, 100-113.
[Waller 2010] Waller, J.C.; Dhanoa, P.K.; Schumann, U.; Mullen, R.T.; Snedden, W.A. Subcellular and tissue localization of NAD kinases from Arabidopsis: compartmentalization of de novo NADP biosynthesis (2010), Planta, 231, 305-317.
[Gray 2012] Gray, J.P.; Alavian, K.N.; Jonas, E.A.; Heart, E.A. NAD kinase regulates the size of the NADPH pool and insulin secretion in pancreatic beta-cells (2012), Am. J. Physiol. Endocrinol. Metab., 303, E191-E199.
[Lindner 2010] Lindner, S.N.; Niederholtmeyer, H.; Schmitz, K.; Schoberth, S.M.; Wendisch, V.F. Polyphosphate/ATP-dependent NAD kinase of Corynebacterium glutamicum: biochemical properties and impact of ppnK overexpression on lysine production (2010), Appl. Microbiol. Biotechnol., 87, 583-593.
[Jeelani 2013] Jeelani, G.; Husain, A.; Sato, D.; Soga, T.; Suematsu, M.; Nozaki, T. Biochemical and functional characterization of novel NADH kinase in the enteric protozoan parasite Entamoeba histolytica (2013), Biochimie, 95, 309-319.
[Shi 2012a] Shi, F.; Huan, X.; Wang, X.; Ning, J. Overexpression of NAD kinases improves the L-isoleucine biosynthesis in Corynebacterium glutamicum ssp. lactofermentum (2012), Enzyme Microb. Technol., 51, 73-80.
[Gao 2012] Gao, H.; Xu, X. The cyanobacterial NAD kinase gene sll1415 is required for photoheterotrophic growth and cellular redox homeostasis in Synechocystis sp. strain PCC 6803 (2012), J. Bacteriol., 194, 218-224.
[Shi 2012b] Shi, A.; Zhu, X.; Lu, J.; Zhang, X.; Ma, Y. Activating transhydrogenase and NAD kinase in combination for improving isobutanol production (2012), Metab. Eng., 16C, 1-10.
[Ohashi 2011] Ohashi, K.; Kawai, S.; Koshimizu, M.; Murata, K. NADPH regulates human NAD kinase, a NADP+-biosynthetic enzyme (2011), Mol. Cell. Biochem., 355, 57-64.
[Ohashi 2012] Ohashi, K.; Kawai, S.; Murata, K. Identification and characterization of a human mitochondrial NAD kinase (2012), Nat. Commun., 3, 1248.
[Gelin 2012] Gelin, M.; Poncet-Montange, G.; Assairi, L.; Morellato, L.; Huteau, V.; Dugue, L.; Dussurget, O.; Pochet, S.; Labesse, G. Screening and in situ synthesis using crystals of a NAD kinase lead to a potent antistaphylococcal compound (2012), Structure, 20, 1107-1117.
[Kawai 2008b] Kawai, S.; Murata, K. Structure and function of NAD kinase and NADP phosphatase key enzymes that regulate the intracellular balance of NAD(H) and NADP(H) (2008), Biosci. Biotechnol. Biochem., 72, 919-930 .
[Prasad 2017] Prasad, U.V.; Vasu, D.; Gowtham, R.R.; Pradeep, C.K.; Swarupa, V.; Yeswanth, S.; Choudhary, A.; Sarma, P.V.G.K. Cloning, expression and characterization of NAD kinase from Staphylococcus aureus involved in the formation of NADP(H) a key molecule in the maintaining of redox status and biofilm formation (2017), Adv. Biomed. Res., 6, 97 .
[Wang 2020] Wang, X.; Li, B.B.; Ma, T.T.; Sun, L.Y.; Tai, L.; Hu, C.H.; Liu, W.T.; Li, W.Q.; Chen, K.M. The NAD kinase OsNADK1 affects the intracellular redox balance and enhances the tolerance of rice to drought (2020), BMC Plant Biol., 20, 11 .
[Paoletti 2016] Paoletti, J.; Assairi, L.; Gelin, M.; Huteau, V.; Nahori, M.A.; Dussurget, O.; Labesse, G.; Pochet, S. 8-Thioalkyl-adenosine derivatives inhibit Listeria monocytogenes NAD kinase through a novel binding mode (2016), Eur. J. Med. Chem., 124, 1041-1056 .
[Rabani 2020] Rabani, R.; Cossette, C.; Graham, F.; Powell, W.S. Protein kinase C activates NAD kinase in human neutrophils (2020), Free Radic. Biol. Med., 161, 50-59 .
[Ishikawa 2019a] Ishikawa, Y.; Kawai-Yamada, M. Physiological significance of NAD kinases in cyanobacteria (2019), Front. Plant Sci., 10, 847 .
[Li 2018] Li, B.; Wang, X.; Tai, L.; Ma, T.; Shalmani, A.; Liu, W.; Li, W.; Chen, K. NAD kinases Metabolic targets controlling redox co-enzymes and reducing power partitioning in plant stress and development (2018), Front. Plant Sci., 9, 379 .
[Liu 2020] Liu, C.; Yang, Y.; Gao, H.; Bai, X.; Li, Z. Preparation and enzymatic activity of Fe3O4-IDA-Ni/NAD kinase magnetic catalyst (2020), Korean J. Chem. Engin., 37, 475-481 .
[Ishikawa 2019b] Ishikawa, Y.; Miyagi, A.; Ishikawa, T.; Nagano, M.; Yamaguchi, M.; Hihara, Y.; Kaneko, Y.; Kawai-Yamada, M. One of the NAD kinases, sll1415, is required for the glucose metabolism of Synechocystis sp. PCC 6803 (2019), Plant J., 98, 654-666 .
[Hoxhaj 2019] Hoxhaj, G.; Ben-Sahra, I.; Lockwood, S.E.; Timson, R.C.; Byles, V.; Henning, G.T.; Gao, P.; Selfors, L.M.; Asara, J.M.; Manning, B.D. Direct stimulation of NADP+ synthesis through Akt-mediated phosphorylation of NAD kinase (2019), Science, 363, 1088-1092 .